Kinetic measurements of one enzymatic reaction
Chromobacterium violaceum: 3',5'-nucleoside bisphosphate phosphatase (EC 3.1.3.97), CV_1693 (Q7NXD4). Source: Prospecting for unannotated enzymes: discovery of a 3',5'-nucleotide bisphosphate phosphatase within the amidohydrolase superfamily (PMID 24401123).
  forward direction; pH 7.5, 30 °C; kcat 8.6 ± 0.3 s^-1, kcat/Km(Cytidine bisphosphate) 6.2e+05 ± 1e+05 M^-1 s^-1, Km(Cytidine bisphosphate) 1.4e-05 ± 2e-06 M

Reaction: H2O + Cytidine bisphosphate <-> Phosphate + CMP (SABIO-RK)
MetaNetX Reaction: MNXR172182